Organism: Lactococcus lactis subsp. lactis (strain IL1403) (Streptococcus lactis)

Sub-pathway: N-acetyl-alpha-D-glucosamine 1-phosphate from alpha-D-glucosamine 6-phosphate (route II)
Step 2 of 2: Bifunctional protein GlmU, gene glmU (LL1883), UniProt Q9CEF8, EC 2.7.7.23, 2.3.1.157
  alpha-D-glucosamine 1-phosphate + acetyl-CoA = N-acetyl-alpha-D-glucosamine 1-phosphate + CoA + H(+) [RHEA:13725]
  N-acetyl-alpha-D-glucosamine 1-phosphate + UTP + H(+) = UDP-N-acetyl-alpha-D-glucosamine + diphosphate [RHEA:13509]
  Cofactors: Mg(2+)
  Location: Cytoplasm
  Evidence for the pathway: by sequence model

Sub-pathway: UDP-N-acetyl-alpha-D-glucosamine from N-acetyl-alpha-D-glucosamine 1-phosphate
Step 1 of 1: Bifunctional protein GlmU, gene glmU (LL1883), UniProt Q9CEF8, EC 2.7.7.23, 2.3.1.157
  alpha-D-glucosamine 1-phosphate + acetyl-CoA = N-acetyl-alpha-D-glucosamine 1-phosphate + CoA + H(+) [RHEA:13725]
  N-acetyl-alpha-D-glucosamine 1-phosphate + UTP + H(+) = UDP-N-acetyl-alpha-D-glucosamine + diphosphate [RHEA:13509]
  Cofactors: Mg(2+)
  Location: Cytoplasm
  Evidence for the pathway: by sequence model

Pathway: UDP-N-acetyl-alpha-D-glucosamine biosynthesis (nucleotide-sugar biosynthesis) in Lactococcus lactis subsp. lactis (strain IL1403) (Streptococcus lactis).
